A KEGG ortholog group

Pathways
Viral genome structure (map03230)
Viral replication (map03240)
Virion - Ebolavirus, Lyssavirus and Morbillivirus (map03265)

Functional classification
KEGG Orthology (KO) > Brite Hierarchies > Viral protein families > Viral proteins
Viral proteins > -ssRNA viruses > Ebolavirus

The ortholog described above: Ebolavirus nucleoprotein
KEGG ortholog K25335
Symbol: NP

References
Sanchez A et al. The nucleoprotein gene of Ebola virus: cloning, sequencing, and in vitro expression. Virology 170:81-91 (1989) PMID:2718390
